# Lotiglipron tromethamine (USAN)
KEGG drug D12735

Properties
  Formula: C31H31ClN4O5. C4H11NO3
  Exact mass: 695.2722
  Mol weight: 696.19

Efficacy
  Antidiabetic, Antiobesity, Glucagon-like peptide 1 (GLP-1) receptor agonist

Targets
  GLP1R

Pathways of the targets
  Neuroactive ligand-receptor interaction (hsa04080)
  Insulin secretion (hsa04911)

Class
  Antidiabetic agent
  DG02044  Hypoglycemic agent
  DG01493  GLP-1 receptor agonist

Classification
  Drug groups > Antidiabetic agent > DG02044  Hypoglycemic agent > DG01493  GLP-1 receptor agonist > DG03281  Lotiglipron
  Target-based classification of drugs > G Protein-coupled receptors > Secretin receptor family > Glucagon > GLP1R

Comment
  Treatment of type 2 diabetes, obesity and non- alcoholic steatohepatitis
  Chemical structure group: DG03281

Cross-references
  CAS: 2401894-16-2
  PubChem: 497621148
